Protein complexes predicted from mass spectrometry experiments, hu.MAP 3.0, confidence level 1 of 6 (1 is the highest)
Organism: Homo sapiens
Each line gives the genes, then the name.

ARHGAP4, FAM167A, TSGA10, ARHGAP35, NYNRIN -> Complex 02760.1
GPANK1, TTC19 -> Complex 02761.1
FOXP2, FOXP3, FOXP1 -> Complex 02762.1
SNX3, FAM217B, SNX12 -> Complex 02763.1
CFAP298, KLK5 -> Complex 02764.1
TRO, NCAPH2, NET1 -> Complex 02765.1
PGCKA1, PDCD10, STK26, STK24 -> Complex 02766.1
C1orf122, CEP192, RABEP2 -> Complex 02767.1
C4BPA, CEACAM5, ITGAM, ANXA3, MMP8, BPIFB2, GNG8 -> Complex 02768.1
PIK3IP1, RBM24 -> Complex 02769.1
NECAB2, NECAB1, RNF138, NECAB3 -> Complex 02770.1
KIF1C, SARNP, THOC5, CCDC9B, C19orf47, THOC1 -> Complex 02771.1
PTCD1, GFM2 -> Complex 02772.1
KLK8, ATP4A -> Complex 02773.1
PROC, PROS1 -> Complex 02774.1
PRR20C, SIAH1, JSRP1 -> Complex 02775.1
LAT, ZDHHC20 -> Complex 02776.1
PITRM1, TEKT3 -> Complex 02777.1
TSLIG3C, TSLIG3B, DDX1, TSLIG2 -> Complex 02778.1
COL4A1, COL6A3, COL4A5, COL4A4, LAIR2, CCBE1, COL26A1, COL17A1 -> Complex 02779.1
F13A1, P0C0L5, MBNL2, ABCA12, PDLIM2, COXFA4L3, MBNL1, DUOX1, MBNL3, GLTP -> Complex 02780.1
ZNF726, ZNF716 -> Complex 02781.1
SAFB2, CAPN13 -> Complex 02782.1
PROK1, CLCF1 -> Complex 02783.1
CAPRIN1, USP10, G3BP2 -> Complex 02784.1
IGSF6, CWC27 -> Complex 02785.1
ENDOD1, TMEM252 -> Complex 02786.1
H2AZ1, BAHD1 -> Complex 02787.1
CDH1, CDH10 -> Complex 02788.1
ZNF16, ZNF184, GZF1, PPAN -> Complex 02789.1
ERCC6, MTA1, ZNF521 -> Complex 02790.1
FHL3, HIPK1, RHBDF1, MRTFB, THSD7A -> Complex 02791.1
TECPR2, VPS41, VPS33A, VPS16, VPS18 -> Complex 02792.1
ARRDC3, CD320 -> Complex 02793.1
CEP76, RPS6KB2 -> Complex 02794.1
CSTL1, FZD3 -> Complex 02795.1
RBM48, ARMC7 -> Complex 02796.1
PAGE2, TSLIG1 -> Complex 02797.1
CALHM2, PRND -> Complex 02798.1
PAPOLA, WASHC2A, MGAT4A, WASHC3 -> Complex 02799.1
